Causal activity model. Organism: Homo sapiens.

1. receptor antagonist activity, enabled by ASIP [GO_REF:0000024]
   input: MC1R [GO_REF:0000024]
   occurs in: extracellular region [PMID 36536132]
   part of: negative regulation of adenylate cyclase-activating G protein-coupled receptor signaling pathway (part of negative regulation of melanin biosynthetic process) [GO_REF:0000024]
   directly negatively regulates (-) step 2 (MC1R melanocyte-stimulating hormone receptor activity) [GO_REF:0000024]

2. melanocyte-stimulating hormone receptor activity, enabled by MC1R [PMID 8463333]
   input: GNAS [PMID 8463333]
   occurs in: plasma membrane (part of melanocyte) [PMID 31097585]
   part of: adenylate cyclase-activating G protein-coupled receptor signaling pathway (part of positive regulation of melanin biosynthetic process) [PMID 8463333]
   directly positively regulates (+) step 3 (GNAS G protein activity) [PMID 8463333]

3. G protein activity, enabled by GNAS [PMID 17110384]
   occurs in: cytoplasmic side of plasma membrane [PMID 12135370]
   part of: adenylate cyclase-activating G protein-coupled receptor signaling pathway [PMID 17110384]
   directly positively regulates (+) step 4 (ADCY6 adenylate cyclase activity) [PMID 17110384]

4. adenylate cyclase activity, enabled by ADCY6 [PMID 17916776, PMID 23842570]
   output: 3',5'-cyclic AMP [PMID 17916776, PMID 23842570]
   part of: adenylate cyclase-activating G protein-coupled receptor signaling pathway [PMID 17110384]

Gene products: ADCY6, ASIP, GNAS, MC1R

Model: Negative regulation of MC1R receptor activity by Agouti_Melanogenesis (Human)